EPB42 (erythrocyte membrane protein band 4.2)
Signalling relations curated in SPIKE. Organism: Homo sapiens.

Interacts with: SPINK7 (Y2H) [PMID 17145710]